EC 5.4.99.11: isomaltulose synthase (BRENDA) (part 4 of 4)
Reaction: sucrose = 6-O-alpha-D-glucopyranosyl-D-fructofuranose

Protein in Pantoea dispersa UQ68J: Q6XNK6 [Wu 2005, Mu 2014]; stimulation of enzyme by yeast extract and sucrose [Wu 2004]
Natural substrates and products in Pantoea dispersa UQ68J: sucrose <=> 6-O-alpha-D-Glucopyranosyl-D-fructofuranose [Mu 2014]
Substrates and products in Pantoea dispersa UQ68J: no apparent reverse reaction producing glucose, fructose, or trehalose, from isomaltulose [Wu 2005]; sucrose => alpha-D-glucopyranosyl-1,6-D-fructofuranose + alpha-D-glucopyranosyl-1,1-D-fructofuranose (product: ratio of alpha-D-glucopyranosyl-1,6-D-fructofuranose to alpha-D-glucopyranosyl-1,1-D-fructofuranose produced is about 22:1 across pH- and temperature-range. Reaction is fast, conversion of 97% of sucrose in assay within 45 min) [Wu 2005]; the enzyme catalyzes the enzymatic rearrangement of the alpha-1,2 linkage between glucose and fructose to an alpha-1,6 linkage (producing isomaltulose) or alpha-1,4 linkage (producing trehalulose). In addition, the enzyme hydrolyzes sucrose to produce small amounts of glucose and fructose monosaccharides [Mu 2014]

Protein in Klebsiella pneumoniae NK33-98-8: studied in [Aroonnual 2007]; Q4L2Q1 [Mu 2014]
Natural substrates and products in Klebsiella pneumoniae NK33-98-8: sucrose <=> 6-O-alpha-D-Glucopyranosyl-D-fructofuranose [Mu 2014]
Substrates and products in Klebsiella pneumoniae NK33-98-8: enzyme does not catalyze the formation of any disaccharide from glucose and fructose. No trehalulose is detected when palatinose is the substrate and vice versa [Aroonnual 2007]; sucrose => palatinose + trehalulose + D-glucose + D-fructose (product: at 30°C, 76.8% palatinose, 21.2% trehalulose, 1% each of D-glucose and D-fructose. Percentage of palatinose increases with temperature and reaches a maximum of 79.7% at 40°C) [Aroonnual 2007]; the enzyme catalyzes the enzymatic rearrangement of the alpha-1,2 linkage between glucose and fructose to an alpha-1,6 linkage (producing isomaltulose) or alpha-1,4 linkage (producing trehalulose). In addition, the enzyme hydrolyzes sucrose to produce small amounts of glucose and fructose monosaccharides [Mu 2014]

Protein in Azotobacter vinelandii DJ / ATCC BAA-1303 / KCTC 12137: Avin_08330 (C1DMP8) [Jung 2017]
Natural substrates and products in Azotobacter vinelandii DJ / ATCC BAA-1303 / KCTC 12137: sucrose <=> 6-O-alpha-D-Glucopyranosyl-D-fructofuranose [Jung 2017]
Substrates and products in Azotobacter vinelandii DJ / ATCC BAA-1303 / KCTC 12137: 4-nitrophenyl alpha-D-glucoside -> ? (wild-type AZOG and enzyme chimeric mutant AZF3) [Jung 2017]; kojibiose -> ? (wild-type AZOG) [Jung 2017]; gene Avin_08330 encodes the putative sucrose isomerase AZOG in the nitrogen-fixing bacterium Azotobacter vinelandii. The enzyme is a type of pseudo-sucrose isomerase harboring the RLDRD motif, a sucrose isomerase-specific region in 329-333. Neither sucrose isomerization nor hydrolysis activities are observed in recombinant AZOG (rAZOG). The rAZOG shows similar substrate specificity to the enzyme from Bacillus sp. O16G as it catalyzes the hydrolysis of isomaltulose and isomaltose, which contain alpha-1,6-glycosidic linkages. rAZOG generates isomaltose from the small substrate methyl-alpha-glucoside (MaG) via intermolecular transglycosylation. In addition, sucrose isomers isomaltulose and trehalulose are produced when 250 mM fructose is added to the MaG reaction mixture. Enzyme substrate specificity, overview. No activity with trehalose, maltose, nigerose, turanose, and panose. Comparison of substrate specificity with oligo-1,6-glucosidase, EC 3.2.1.10, from Bacillus halodurans strain O16G, UniProt ID BH2903, gene BH2903 [Jung 2017]; sucrose <=> 6-O-alpha-D-Glucopyranosyl-D-fructofuranose (wild-type AZOG and enzyme chimeric mutant AZF3) [Jung 2017]

Protein in Raoultella planticola UQ14S: Q6XKX6 [Wu 2005]; Q6XKX6 (i.e. Klebsiella planticola) [Mu 2014]
Natural substrates and products in Raoultella planticola UQ14S: sucrose <=> 6-O-alpha-D-Glucopyranosyl-D-fructofuranose [Mu 2014]
Substrates and products in Raoultella planticola UQ14S: sucrose => alpha-D-glucopyranosyl-1,6-D-fructofuranose + alpha-D-glucopyranosyl-1,1-D-fructofuranose (product: ratio of alpha-D-glucopyranosyl-1,6-D-fructofuranose to alpha-D-glucopyranosyl-1,1-D-fructofuranose produced is about 8:1 across pH- and temperature-range. Enzyme converts 84% of sucrose present in assay within 2 h) [Wu 2005]; the enzyme catalyzes the enzymatic rearrangement of the alpha-1,2 linkage between glucose and fructose to an alpha-1,6 linkage (producing isomaltulose) or alpha-1,4 linkage (producing trehalulose). In addition, the enzyme hydrolyzes sucrose to produce small amounts of glucose and fructose monosaccharides [Mu 2014]

Protein in Bemisia argentifolia: studied in [Salvucci 1997]
Natural substrates and products in Bemisia argentifolia: the enzymic potential for metabolizing sucrose shifts from favoring sucrose hydrolysis at low sucrose concentrations to sucrose isomerization at high sucrose concentrations. Trehalulose is synthesized for excretion when the carbon input from sucrose is in excess of metabolic needs [Salvucci 1997]
Substrates and products in Bemisia argentifolia: sucrose -> 6-O-alpha-D-Glucopyranosyl-D-fructofuranose [Salvucci 1997]
Specific activity in Bemisia argentifolia: 181 µmol/min/mg (sucrose) [Salvucci 1997]

Protein in Pectobacterium carotovorum KKH 3-1: S5YEW8 [Nam 2014]
Natural substrates and products in Pectobacterium carotovorum KKH 3-1: sucrose -> 1-O-alpha-D-glucopyranosyl-D-fructofuranose + alpha-D-glucosylpyranosyl-1,6-D-fructofuranose (production of trehalulose and isomaltulose in a ratio of 64:36) [Nam 2014]
Substrates and products in Pectobacterium carotovorum KKH 3-1: sucrose -> 1-O-alpha-D-glucopyranosyl-D-fructofuranose + alpha-D-glucosylpyranosyl-1,6-D-fructofuranose (production of trehalulose and isomaltulose in a ratio of 64:36 at 40°C. The product ratio depends on the reaction temperature, overview. The amount of trehalulose increases from 47.5% to 79.1% as temperature is lowered from 50°C to 30°C) [Nam 2014]

Protein in Erwinia rhapontici DSM 4484: palI (Q9AI64) [Mu 2014]
Natural substrates and products in Erwinia rhapontici DSM 4484: sucrose <=> 6-O-alpha-D-Glucopyranosyl-D-fructofuranose [Mu 2014]
Substrates and products in Erwinia rhapontici DSM 4484: the enzyme catalyzes the enzymatic rearrangement of the alpha-1,2 linkage between glucose and fructose to an alpha-1,6 linkage (producing isomaltulose) or alpha-1,4 linkage (producing trehalulose). In addition, the enzyme hydrolyzes sucrose to produce small amounts of glucose and fructose monosaccharides [Mu 2014]

Protein in Erwinia rhapontici NCPPB 1578 / Serratia plymuthica ATCC 15928: studied in [Mu 2014]
Natural substrates and products in Erwinia rhapontici NCPPB 1578 / Serratia plymuthica ATCC 15928: sucrose <=> 6-O-alpha-D-Glucopyranosyl-D-fructofuranose [Mu 2014]
Substrates and products in Erwinia rhapontici NCPPB 1578 / Serratia plymuthica ATCC 15928: the enzyme catalyzes the enzymatic rearrangement of the alpha-1,2 linkage between glucose and fructose to an alpha-1,6 linkage (producing isomaltulose) or alpha-1,4 linkage (producing trehalulose). In addition, the enzyme hydrolyzes sucrose to produce small amounts of glucose and fructose monosaccharides [Mu 2014]

Protein in Erwinia rhapontici wac2928: Q6XNK5 [Mu 2014]
Natural substrates and products in Erwinia rhapontici wac2928: sucrose <=> 6-O-alpha-D-Glucopyranosyl-D-fructofuranose [Mu 2014]
Substrates and products in Erwinia rhapontici wac2928: the enzyme catalyzes the enzymatic rearrangement of the alpha-1,2 linkage between glucose and fructose to an alpha-1,6 linkage (producing isomaltulose) or alpha-1,4 linkage (producing trehalulose). In addition, the enzyme hydrolyzes sucrose to produce small amounts of glucose and fructose monosaccharides [Mu 2014]

Protein in Serratia plymuthica Z12: Z12 [Egerer 1994]
Substrates and products in Serratia plymuthica Z12: sucrose -> 6-O-alpha-D-Glucopyranosyl-D-fructofuranose (i.e. beta-D-glucopyranosyl-D-fructofuranose; product: isomaltulose + glucose,fructose 1,1'-disaccharide) [Egerer 1994]

Protein in Enterobacter sp. FMB1: studied in [Cho 2007]
Substrates and products in Enterobacter sp. FMB1: sucrose -> alpha-D-glucopyranosyl-1,1-D-fructofuranose (product: more than 90% conversion of sucrose. Small amounts of trehalulose, glucose, and fructose are produced as by-products) [Cho 2007]

Protein in Serratia plymuthica L0W308: smuA (D0VX20) (i.e. Protaminobacter rubrum CBS 574.77, gene smuA) [Goulter 2012]
Natural substrates and products in Serratia plymuthica L0W308: sucrose -> 1-O-alpha-D-glucopyranosyl-D-fructofuranose + alpha-D-glucosylpyranosyl-1,6-D-fructofuranose [Goulter 2012]

Protein in Pantoea dispersa UQ68: Q6XNK6 [Li 2017]
Natural substrates and products in Pantoea dispersa UQ68: sucrose <=> 6-O-alpha-D-Glucopyranosyl-D-fructofuranose [Li 2017]

Protein in Serratia plymuthica AS9: smuA (D0VX20) [Duan 2016]
Natural substrates and products in Serratia plymuthica AS9: sucrose <=> 6-O-alpha-D-Glucopyranosyl-D-fructofuranose [Duan 2016]

Protein in no activity in Bemisia argentifolii: studied in [Mu 2014]

References:
[Salvucci 1997] Salvucci, M.E.; Wolfe, G.R.; Hendrix, D.L. Effect of sucrose concentration on carbohydrate metabolism in Bemisia argentifolii: biochemical mechanism and physiological role for trehalulose synthesis in the silverleaf whitefly (1997), J. Insect Physiol., 43, 457-464.
[Egerer 1994] Egerer, P. Downstream processing of sucrose 6-glucosylmutase and production of isomaltulose, a non-cariogenic, low-caloric sweetener (1994), Hindustan Antibiot. Bull., 36, 65-77.
[Wu 2005] Wu, L.; Birch, R.G. Characterization of the highly efficient sucrose isomerase from Pantoea dispersa UQ68J and cloning of the sucrose isomerase gene (2005), Appl. Environ. Microbiol., 71, 1581-1590.
[Wu 2004] Wu, L.; Birch, R.G. Characterization of Pantoea dispersa UQ68J: producer of a highly efficient sucrose isomerase for isomaltulose biosynthesis (2004), J. Appl. Microbiol., 97, 93-103.
[Cho 2007] Cho, M.; Park, S.; Lim, J.K.; Kim, J.; Kim, J.H.; Kwon, D.Y.; Park, C. Conversion of sucrose into isomaltulose by Enterobacter sp. FMB1, an isomaltulose-producing microorganism isolated from traditional Korean food (2007), Biotechnol. Lett., 29, 453-458.
[Aroonnual 2007] Aroonnual, A.; Nihira, T.; Seki, T.; Panbangred, W. Role of several key residues in the catalytic activity of sucrose isomerase from Klebsiella pneumoniae NK33-98-8 (2007), Enzyme Microb. Technol., 40, 1221-1227.
[Goulter 2012] Goulter, K.C.; Hashimi, S.M.; Birch, R.G. Microbial sucrose isomerases: producing organisms, genes and enzymes (2012), Enzyme Microb. Technol., 50, 57-64.
[Nam 2014] Nam, C.H.; Seo, D.H.; Jung, J.H.; Koh, Y.J.; Jung, J.S.; Heu, S.; Oh, C.S.; Park, C.S. Functional characterization of the sucrose isomerase responsible for trehalulose production in plant-associated Pectobacterium species (2014), Enzyme Microb. Technol., 55, 100-106.
[Mu 2014] Mu, W.; Li, W.; Wang, X.; Zhang, T.; Jiang, B. Current studies on sucrose isomerase and biological isomaltulose production using sucrose isomerase (2014), Appl. Microbiol. Biotechnol., 98, 6569-6582 .
[Jung 2017] Jung, J.H.; Kim, M.J.; Jeong, W.S.; Seo, D.H.; Ha, S.J.; Kim, Y.W.; Park, C.S. Characterization of divergent pseudo-sucrose isomerase from Azotobacter vinelandii Deciphering the absence of sucrose isomerase activity (2017), Biochem. Biophys. Res. Commun., 483, 115-121 .
[Li 2017] Li, L.; Wang, H.; Cheng, H.; Deng, Z. Isomaltulose production by yeast surface display of sucrose isomerase from Pantoea dispersa on Yarrowia lipolytica (2017), J. Funct. Foods, 32, 208-217 .
[Duan 2016] Duan, X.; Cheng, S.; Ai, Y.; Wu, J. Enhancing the thermostability of Serratia plymuthica sucrose isomerase using B-factor-directed mutagenesis (2016), PLoS ONE, 11, e0149208 .